Lafora disease
Homo sapiens, PhosphoSitePlus disease-associated sites

Proteins with other changes (1):
- PPP1R3C (protein phosphatase 1 regulatory subunit 3C): S33-p ; PMID 19171932
